# Lydicene
KEGG compound C22616
Also called: (4aR,6aS)-2,2,4alpha,6alpha,9-Pentamethyl-1,3,4,5,6,7,10,11-octahydro-1H-cyclohepta[a]naphthalene

[Reactions]
- Geranylgeranyl diphosphate <=> Lydicene + Diphosphate (R13103, EC 4.2.3.210)
